Caption: Ovarian cancer ascites fluid and other malignant effusions have multiple products, including DAMPs (), cytokines, and chemokines (), that chemoattract and activate neutrophils. Our previously published () and current results show that multiple neutrophil effector functions including signaling via CD11b/CD18 (CR3; receptor for iC3b) and C5aR, NADPH oxidase, SNARE-mediated intracellular transport and exocytosis of granular and/or vesicular constituents, protein synthesis, and PS drive this suppressor function. Following exposure of neutrophils to ASC, a positive feedback loop through C5aR activation increases surface expression of CD11b/CD18, and secondary and tertiary granule products, including flavocytochrome b558. ASC-activated neutrophils also increase surface expression of properdin, which stabilizes the alternative pathway C3 convertase to further activate complement. Activated neutrophils cause trogocytosis of T-cell membranes that is CD11b-dependent, likely by enhancing neutrophil adhesion to T cells, though an alternative mechanism could be iC3b binding and signaling. In response to these cumulative signaling and injurious cues, T cells acquire a profound immunoparalysis, characterized by suppression of critical signaling and metabolic pathways necessary for activation and proliferation. These signaling pathways driving neutrophil suppressor function and T-cell non-responsiveness are potential targets for therapeutic modulation.
Paper: Mechanisms driving neutrophil-induced T-cell immunoparalysis in ovarian cancer. Tiffany R. Emmons, et al. Cancer Immunol Res. ;9(7):790-810. PMC8287091, F7
Pathway figure: Neutrophil-mediated suppression of T cells in the TME
